Left side:
- N-dodecanoyl-sphing-4-enine-1-phosphate [N-dodecanoylsphingosine 1-phosphate(2−)] (inside): CHEBI:72960; formula C30H58NO6P, charge -2; SMILES CCCCCCCCCCCCC/C=C/[C@@H](O)[C@H](COP(=O)([O-])[O-])NC(=O)CCCCCCCCCCC
Right side:
- N-dodecanoyl-sphing-4-enine-1-phosphate [N-dodecanoylsphingosine 1-phosphate(2−)] (outside): CHEBI:72960; formula C30H58NO6P, charge -2; SMILES CCCCCCCCCCCCC/C=C/[C@@H](O)[C@H](COP(=O)([O-])[O-])NC(=O)CCCCCCCCCCC
Reaction SMILES (left to right): CCCCCCCCCCCCC/C=C/[C@@H](O)[C@H](COP(=O)([O-])[O-])NC(=O)CCCCCCCCCCC>>CCCCCCCCCCCCC/C=C/[C@@H](O)[C@H](COP(=O)([O-])[O-])NC(=O)CCCCCCCCCCC
Status: approved, transport across a membrane, chemically balanced.

Literature: PMID:23863933

These participants make up RHEA:45684: N-dodecanoyl-sphing-4-enine-1-phosphate(in) = N-dodecanoyl-sphing-4-enine-1-phosphate(out)
Specific form of: an N-acylsphing-4-enine 1-phosphate(in) = an N-acylsphing-4-enine 1-phosphate(out) (RHEA:38955)
